Data on one enzyme class from the literature (BRENDA) (part 2 of 2)
Reaction: L-alanine + 3-Oxopropanoate = pyruvate + beta-Alanine
Substrates and products in Sphaerobacter thermophilus: 3-amino-3-(3,4-dimethoxyphenyl)propanoate + pyruvate -> 3-oxo-3-(3,4-dimethoxyphenyl)propanoate + L-alanine (about 95% of the amine donor activity of 4-amino-4-(4-methylphenyl)butanoic acid) [Mathew 2016]; 3-amino-3-(4-fluorophenyl)propanoate + pyruvate -> 3-oxo-3-(4-fluorophenyl)propanoate + L-alanine (about 80% of the amine donor activity of 4-amino-4-(4-methylphenyl)butanoic acid) [Mathew 2016]; 3-amino-5-methylhexanoate + 2-oxohexanoate -> 3-oxo-5-methylhexanoate + 2-aminohexanoate (product: about 65% of the amine acceptor activity of pyruvate) [Mathew 2016]; 3-amino-5-methylhexanoate + ethyl 2-oxopropanoate -> 3-oxo-5-methylhexanoate + ethyl 2-aminopropanoate (product: about 70% of the amine acceptor activity of pyruvate) [Mathew 2016]; 3-amino-5-methylhexanoate + pyruvate -> 3-oxo-5-methylhexanoate + L-alanine (about 85% of the amine donor activity of 4-amino-4-(4-methylphenyl)butanoic acid) [Mathew 2016]; 4-amino-4-(4-methylphenyl)butanoic acid + pyruvate -> 4-oxo-4-(4-methylphenyl)butanoate + L-alanine [Mathew 2016]; enzyme has activity towards abroad range of substrates including amines, beta- and gamma-amino acids [Mathew 2016]; rac-beta-phenylalanine + pyruvate -> 3-oxo-3-phenylpropanoate + L-alanine [Mathew 2016]
Specific activity in Sphaerobacter thermophilus: 3.3 µmol/min/mg (substrate rac-beta-phenylalanine, 37°C, pH 8.0) [Mathew 2016]
Thermal stability in Sphaerobacter thermophilus: 60 °C (stable for at least 1 h) [Mathew 2016]
Organic solvents in Sphaerobacter thermophilus: DMSO (20%, 43% residual activity after 12 h) [Mathew 2016]
Cloning in Sphaerobacter thermophilus: expression in Escherichia coli [Mathew 2016]
Cofactors in Chromobacterium violaceum: pyridoxal 5'-phosphate [Sayer 2007a]
Subunits in Chromobacterium violaceum: dimer (2 * 50000, SDS-PAGE) [Sayer 2007b]
Molecular weight in Chromobacterium violaceum: 50000 Da (SDS-PAGE) [Sayer 2007a]; 50000 Da (2 * 50000, SDS-PAGE) [Sayer 2007b]; 100000 Da (gel filtration) [Sayer 2007b]
Crystal structure in Chromobacterium violaceum: microbatch method using either 0.05 M HEPES pH 7.5, 5% (v/v) 2-propanol, 10%(w/v) PEG 4000 or 0.1 M lithium sulfate monohydrate, 0.05 M Tris-HCl pH 8.5, 15% (w/v) PEG 4000 [Sayer 2007a]; diffraction to 1.7 A. Space group P1 [Sayer 2007b]
Cloning in Chromobacterium violaceum: expressed in Escherichia coli strain BL21 Star (DE3) pLysS [Sayer 2007a]; expression in Escherichia coli [Sayer 2007b]
Purification in Chromobacterium violaceum: nickel Sepharose Hi-Performance column chromatography and Superdex 200 Hiload 16/60 gel filtration [Sayer 2007a]
Natural substrates and products in Burkholderia cepacia: beta-alanine + pyruvate -> malonic semialdehyde + L-alanine (enzyme may be involved in pyrimidine base catabolism) [West 2000]
Source tissue in Burkholderia cepacia: culture condition:(NH4)2SO4-grown cell (carbon source succinate or glucose) [West 2000]; culture condition:5-methylcytosine-grown cell (carbon source glucose) [West 2000]; culture condition:beta-aminoisobutyric acid-grown cell (carbon source glucose) [West 2000]; culture condition:beta-L-alanine-grown cell (carbon source glucose) [West 2000]; culture condition:cytosine-grown cell (carbon source glucose) [West 2000]; culture condition:dihydrothymine-grown cell (carbon source glucose) [West 2000]; culture condition:dihyrouracil-grown cell (carbon source glucose) [West 2000]; culture condition:thymine-grown cell (carbon source glucose) [West 2000]; culture condition:uracil-grown cell (carbon source glucose, 10fold increase in beta-alanine-pyruvate tranasaminase activity compared to ammonium sulfate-grown cells) [West 2000]
Substrates and products in Brucella anthropi: 1-phenylethanamine + 2-oxobutyrate -> acetophenone + L-homoalanine [Malik 2012]; 1-phenylethanamine + propanal -> ? (94% relative activity toward propanal compared to pyruvate. Propanal is an inefficient amino acceptor for the kinetic resolution: Enantiomeric excess of (R)-alpha-methylbenzylamine reaches more than 99% with pyruvate at 3 h, whereas enantiomeric excess is only 57% with propanal even after the reaction for 24 h) [Malik 2012]; 1-phenylethanamine + pyruvate -> acetophenone + alanine (relative activity toward pyruvate: 100%) [Malik 2012]; 2-butanone + L-alanine -> 2-aminobutane + pyruvate [Han 2014]
Cofactors in Brucella anthropi: pyridoxal 5'-phosphate [Malik 2012]
pH optimum in Brucella anthropi: 7.5 (assay at) [Malik 2012]
Temperature optimum in Brucella anthropi: 37 °C (assay at) [Malik 2012]
Cloning in Brucella anthropi: expression in Escherichia coli [Han 2014]
Application in Brucella anthropi: synthesis (the metabolic removal of pyruvate can be exploited to shift the unfavorable equilibrium of the omega-transaminase-catalyzed amination of ketones using alanine as an amino donor. Vigorous aeration should lead to substantial loss of a volatile ketone substrate without a condenser incorporated into a reactor set-up. A reactor design to support aerobic conditions without undesirable loss of a ketone substrate should be considered) [Han 2014]
Substrates and products in Escherichia coli: 1-phenylethylamine + pyruvate <=> acetophenone + L-alanine [Cardenas-Fernandez 2012]; 4-phenyl-2-butanone + isopropylamine => 3-amino-1-phenylbutane + acetone [Cardenas-Fernandez 2012]
Cofactors in Escherichia coli: pyridoxal 5'-phosphate [Cardenas-Fernandez 2012]
pH optimum in Escherichia coli: 7 (assay at) [Cardenas-Fernandez 2012]
Temperature optimum in Escherichia coli: 30 °C (assay at) [Cardenas-Fernandez 2012]
Cloning in Escherichia coli: expressed in Escherichia coli [Cardenas-Fernandez 2012]
Application in Escherichia coli: biotechnology (recombinant Escherichia coli cells containing overexpressed omega-TA activity are immobilized by entrapment in LentiKats and the effect of permeabilization on free cells and their immobilized counterparts is analyzed. Cells are applied in the synthesis of the aromatic amines 3-amino-1-phenylbutane and 1-phenylethylamine. The best results are obtained with CTAB 0.1% for permeabilization which results in an increase in reaction rate by 40% compared to the whole cells. The synthesis of 1-phenylethylamine is carried out using isopropyl amine and L-alanine as amino donors. Using whole cell biocatalysis, the reaction with isopropyl amine is one order of magnitude faster than with L-alanine) [Cardenas-Fernandez 2012]
Substrates and products in Aspergillus terreus: 1-phenylethanamine + 2-oxobutyrate -> acetophenone + D-homoalanine (enantioselectivity of the omega-TA from Aspergillus terreus is opposite to that from Ochrobactrum anthropi, D-homoalanine of more than 99% enantiomeric excess is formed in this coupled reaction) [Malik 2012]; 1-phenylethanamine + pyruvate -> acetophenone + alanine (relative activity toward pyruvate: 100%) [Malik 2012]
Cofactors in Aspergillus terreus: pyridoxal 5'-phosphate [Malik 2012]
pH optimum in Aspergillus terreus: 7.5 (assay at) [Malik 2012]
Temperature optimum in Aspergillus terreus: 37 °C (assay at) [Malik 2012]
Substrates and products in Bacillus cereus K-22: beta-alanine + 2-oxobutanoate -> malonic semialdehyde + 2-aminobutanoate (2-oxo-n-butyric acid) [Nakano 1977]; beta-alanine + 2-oxoisopentanoate -> malonic semialdehyde + L-valine (at 13% of the activity with pyruvate) [Nakano 1977]; beta-alanine + 2-oxopentanoate -> malonic semialdehyde + L-norvaline (at 27% of the activity with pyruvate) [Nakano 1977]; beta-alanine + oxaloacetic acid -> malonic semialdehyde + L-aspartate (at 115% of the activity with pyruvate) [Nakano 1977]; beta-alanine + pyruvate -> malonic semialdehyde + L-alanine (i.e. 3-aminopropanoate + 2-oxopropanoate) [Nakano 1977]
Natural substrates and products in Achromobacter denitrificans Y2k-2: L-beta-amino-n-butyric acid + pyruvate -> 3-oxo-n-butyric acid + alanine [Yun 2004]
Substrates and products in Achromobacter denitrificans Y2k-2: (R,S)-1,2-dimethylpropylamine + pyruvate -> 3-methyl-2-oxobutane + alanine (7.5% of activity with L-beta-amino-n-butyric acid) [Yun 2004]; (R,S)-1,5-dimethylhexylamine + pyruvate -> 6-methyl-2-oxoheptane + alanine (8.3% of activity with L-beta-amino-n-butyric acid) [Yun 2004]; beta-alanine + pyruvate -> malonic semialdehyde + L-alanine (10% of activity with L-beta-amino-n-butyric acid) [Yun 2004]; substrate specificity, (R,S)-alpha-ethylbenzylamine, L-beta-homoisoleucin, L-3-amino-3-phenylpropanoic acid, (R,S)-1,2-dimethylbutylamine, oxalacetate, alpha-ketoglutarate, and ethylacetoacetate are no substrates [Yun 2004]
Substrates and products in Pseudomonas sp. AAC: 1,10-decanediamine + propionaldehyde -> 10-aminodecanaldehyde + 1-aminopropane (97.2% of the activity with amine donor 8-aminooctanoate) [Wilding 2016]; 1,6-hexamethylenediamine + propionaldehyde -> ? + 1-aminopropane (55.5% of the activity with amine donor 8-aminooctanoate) [Wilding 2016]; 12-aminododecanoate + propionaldehyde -> 12-oxododecanoate + 1-aminopropane [Wilding 2016]; 4-aminobutanoate + butanaldehyde -> 4-oxobutanoate + 1-aminobutane (4-aminobutanoate, 91% of the activity with amine donor 8-aminooctanoate) [Wilding 2016]; enzyme is active with a broad substrate range which includes alpha-, beta- and omega-amino acids, as well as alpha,omega-diamines and a number of other industrially relevant compounds [Wilding 2016]
Substrates and products in Sphaerobacter thermophilus DSM 20745: 3-amino-3-(3,4-dimethoxyphenyl)propanoate + pyruvate -> 3-oxo-3-(3,4-dimethoxyphenyl)propanoate + L-alanine (about 95% of the amine donor activity of 4-amino-4-(4-methylphenyl)butanoic acid) [Mathew 2016]; 3-amino-3-(4-fluorophenyl)propanoate + pyruvate -> 3-oxo-3-(4-fluorophenyl)propanoate + L-alanine (about 80% of the amine donor activity of 4-amino-4-(4-methylphenyl)butanoic acid) [Mathew 2016]; 3-amino-5-methylhexanoate + 2-oxohexanoate -> 3-oxo-5-methylhexanoate + 2-aminohexanoate (product: about 65% of the amine acceptor activity of pyruvate) [Mathew 2016]; 3-amino-5-methylhexanoate + ethyl 2-oxopropanoate -> 3-oxo-5-methylhexanoate + ethyl 2-aminopropanoate (product: about 70% of the amine acceptor activity of pyruvate) [Mathew 2016]; enzyme has activity towards abroad range of substrates including amines, beta- and gamma-amino acids [Mathew 2016]
Substrates and products in Phaseolus vulgaris: beta-alanine + pyruvate -> malonic semialdehyde + L-alanine (i.e. 3-aminopropanoate + 2-oxopropanoate) [Stinson 1969]
Source tissue in Phaseolus vulgaris: cotyledon [Stinson 1969]
pH optimum in Phaseolus vulgaris: 7.2-7.4 (assay at) [Stinson 1969]
Temperature optimum in Phaseolus vulgaris: 33 °C (assay at) [Stinson 1969]
Source tissue in Rattus norvegicus: kidney [Ito 2001]; liver (expression increases with increasing dietary protein levels) [Ito 2001]; no activity in brain [Ito 2001]

Natural substrates and products in Pseudomonas aeruginosa PAO2: beta-alanine + pyruvate -> malonic semialdehyde + L-alanine [Ingram 2006]
Substrates and products in Pseudomonas aeruginosa PAO2: (S)-alpha-methylbenzylamine + pyruvate -> acetophenone + L-alanine [Ingram 2006]; L-erythrulose + pyruvate -> 2-amino-1,3,4-butanetriol + ? [Ingram 2006]; D-methylbenzylamine is not accepted as an amine donor [Ingram 2006]
Substrates and products in Fusarium graminearum: 1-hydroxy-3-methylbutan-2-one + L-alanine -> (2S)-2-amino-3-methylbutan-1-ol + pyruvate (product: aqueous medium, 99% conversion, 99% ee) [Fuchs 2014]
Application in Fusarium graminearum: synthesis (optically pure valinol (ee >99%) is prepared employing different omega-transaminases from the corresponding prochiral hydroxy ketone. By the choice of the enzyme the (R)- as well as the (S)-enantiomer are accessible) [Fuchs 2014]
Substrates and products in Priestia megaterium: 1-hydroxy-3-methylbutan-2-one + L-alanine -> (2R)-2-amino-3-methylbutan-1-ol + pyruvate (product: aqueous medium, 99% conversion, 99% ee) [Fuchs 2014]
Application in Priestia megaterium: synthesis (optically pure valinol (ee >99%) is prepared employing different omega-transaminases from the corresponding prochiral hydroxy ketone. By the choice of the enzyme the (R)- as well as the (S)-enantiomer are accessible) [Fuchs 2014]
Substrates and products in Vibrio fluvialis JS17: (S)-alpha-methylbenzylamine + pyruvate -> acetophenone + alanine [Yun 2003]
Natural substrates and products in Arabidopsis thaliana Col7: L-alanine + 3-oxopropanoate <=> pyruvate + beta-alanine [Parthasarathy 2019]

Enzyme: EC 2.6.1.18: beta-alanine-pyruvate transaminase.
Protein in Sphaerobacter thermophilus: Sthe_0848 (D1C218) [Mathew 2016]
Names used in Sphaerobacter thermophilus: Sthe_0848 [Mathew 2016]
Protein in Chromobacterium violaceum: studied in [Sayer 2007a, Sayer 2007b]
Names used in Chromobacterium violaceum: omega-amino acid:pyruvate transaminase [Sayer 2007a]
Protein in Burkholderia cepacia: ATCC 25416 [West 2000]
Protein in Brucella anthropi: studied in [Malik 2012, Han 2014]
Names used in Brucella anthropi: omega-transaminase [Malik 2012]
Protein in Escherichia coli: studied in [Cardenas-Fernandez 2012]
Names used in Escherichia coli: omega-transaminase [Cardenas-Fernandez 2012]
Protein in Aspergillus terreus: enantioselectivity of the omega-TA from Aspergillus terreus is opposite to that from Ochrobactrum anthropi [Malik 2012]
Names used in Aspergillus terreus: omega-TA [Malik 2012]; omega-transaminase [Malik 2012]
Protein in Bacillus cereus K-22: K-22 [Nakano 1977]
Protein in Achromobacter denitrificans Y2k-2: aptA (Q7WWK8) (gene aptA) [Yun 2004]
Protein in Pseudomonas sp. AAC: studied in [Wilding 2016]
Protein in Sphaerobacter thermophilus DSM 20745: Sthe_0848 (D1C218) [Mathew 2016]
Protein in Phaseolus vulgaris: wax bean, var. Kinghorn [Stinson 1969]
Protein in Rattus norvegicus: studied in [Ito 2001]
Protein in Fusarium graminearum: studied in [Fuchs 2014]
Protein in Priestia megaterium: studied in [Fuchs 2014]
Protein in Vibrio fluvialis JS17: studied in [Yun 2003]
Protein in Arabidopsis thaliana Col7: At3g08860 (Q9SR86) [Parthasarathy 2019]

References:
[Stinson 1969] Stinson, R.A.; Spencer, M.S. beta alanine aminotransferase (s) from a plant source (1969), Biochem. Biophys. Res. Commun., 34, 120-127.
[Nakano 1977] Nakano, Y.; Tokunaga, H.; Kitaoka, S. Two omega-amino acid transaminases from Bacillus cereus (1977), J. Biochem., 81, 1375-1381.
[Ito 2001] Ito, S.; Ohyama, T.; Kontani, Y.; Matslida, K.; Sakata, S.F.; Tamaki, N. Influence of dietary protein levels on beta-alanine aminotransferase expression and activity in rats (2001), J. Nutr. Sci. Vitaminol., 47, 275-282.
[West 2000] West, T.P. Role of cytosine deaminase and beta-alanine-pyruvate transaminase in pyrimidine base catabolism by Burkholderia cepacia (2000), Antonie van Leeuwenhoek, 77, 1-5.
[Yun 2004] Yun, H.; Lim, S.; Cho, B.K.; Kim, B.G. omega-Amino acid:pyruvate transaminase from Alcaligenes denitrificans Y2k-2: a new catalyst for kinetic resolution of beta-amino acids and amines (2004), Appl. Environ. Microbiol., 70, 2529-2534.
[Yun 2003] Yun, H.; Yang, Y.H.; Cho, B.K.; Hwang, B.Y.; Kim, B.G. Simultaneous synthesis of enantiomerically pure (R)-1-phenylethanol and (R)-alpha-methylbenzylamine from racemic alpha-methylbenzylamine using omega-transaminase/alcohol dehydrogenase/glucose dehydrogenase coupling reaction (2003), Biotechnol. Lett., 25, 809-814.
[Sayer 2007a] Sayer, C.; Isupov, M.N.; Littlechild, J.A. Crystallization and preliminary X-ray diffraction analysis of omega-amino acid:pyruvate transaminase from Chromobacterium violaceum (2007), Acta Crystallogr. Sect. F, 63, 117-119.
[Ingram 2006] Ingram, C.U.; Bommer, M.; Smith, M.E.; Dalby, P.A.; Ward, J.M.; Hailes, H.C.; Lye, G.J. One-pot synthesis of amino-alcohols using a de-novo transketolase and beta-alanine:pyruvate transaminase pathway in Escherichia coli (2006), Biotechnol. Bioeng., 96, 559-569.
[Sayer 2007b] Sayer, C.; Isupov, M.N.; Littlechild, J.A. Crystallization and preliminary x-ray diffraction analysis of omega-amino acid:pyruvate transaminase from Chromobacterium violaceum (2007), Acta Crystallogr. Sect. F, F63, 117-119.
[Cardenas-Fernandez 2012] Cardenas-Fernandez, M.; Neto, W.; Lopez, C.; Alvaro, G.; Tufvesson, P.; Woodley, J.M. Immobilization of Escherichia coli containing omega-transaminase activity in LentiKats (2012), Biotechnol. Prog., 28, 693-698.
[Malik 2012] Malik, M.; Park, E.; Shin, J. omega-Transaminase-catalyzed kinetic resolution of chiral amines using l-threonine as an amino acceptor precursor (2012), Green Chem., 14, 2137-2140.
[Wilding 2016] Wilding, M.; Peat, T.S.; Newman, J.; Scott, C. A beta-alanine batabolism pathway containing a highly promiscuous omega-transaminase in the 12-aminododecanate-degrading Pseudomonas sp. strain AAC (2016), Appl. Environ. Microbiol., 82, 3846-3856.
[Fuchs 2014] Fuchs, C.; Simon, R.; Riethorst, W.; Zepeck, F.; Kroutil, W. Synthesis of (R)- or (S)-valinol using omega-transaminases in aqueous and organic media (2014), Bioorg. Med. Chem., 22, 5558-5562.
[Han 2014] Han, S.W.; Shin, J.S. Metabolically driven equilibrium shift of asymmetric amination of ketones by omega-transaminase using alanine as an amino donor (2014), Biosci. Biotechnol. Biochem., 78, 1788-1790.
[Mathew 2016] Mathew, S.; Nadarajan, S.P.; Chung, T.; Park, H.H.; Yun, H. Biochemical characterization of thermostable omega-transaminase from Sphaerobacter thermophilus and its application for producing aromatic beta- and gamma-amino acids (2016), Enzyme Microb. Technol., 87-88, 52-60.
[Parthasarathy 2019] Parthasarathy, A.; Adams, L.E.; Savka, F.C.; Hudson, A.O. The Arabidopsis thaliana gene annotated by the locus tag At3g08860 encodes alanine aminotransferase (2019), Plant Direct, 3, e00171 .